Pathway: L-leucine biosynthesis
Organism: Carboxydothermus hydrogenoformans (strain ATCC BAA-161 / DSM 6008 / Z-2901)

Class: Amino-acid biosynthesis

Sub-pathway: L-leucine from 3-methyl-2-oxobutanoate
Step 1 of 4: 2-isopropylmalate synthase, gene leuA (CHY_0521), UniProt Q3AEQ5, EC 2.3.3.13
  3-methyl-2-oxobutanoate + acetyl-CoA + H2O = (2S)-2-isopropylmalate + CoA + H(+) [RHEA:21524]
  Cofactors: Mn(2+)
  Location: Cytoplasm
  Function: Catalyzes the condensation of the acetyl group of acetyl-CoA with 3-methyl-2-oxobutanoate (2-ketoisovalerate) to form 3-carboxy-3-hydroxy-4-methylpentanoate (2-isopropylmalate).
  Evidence for the pathway: by sequence model
Step 3 of 4: 3-isopropylmalate dehydrogenase, gene leuB (CHY_0524), UniProt Q3AEQ2, EC 1.1.1.85
  (2R,3S)-3-isopropylmalate + NAD(+) = 4-methyl-2-oxopentanoate + CO2 + NADH [RHEA:32271]
  Cofactors: Mg(2+), Mn(2+)
  Location: Cytoplasm
  Evidence for the pathway: by sequence model
